MNXR166407: 3-hydroxybenzoyl-CoA reductase

Reaction: AH2 (MNXM1105763) + 3-hydroxybenzoyl-CoA (MNXM1307) + 2 ATP (MNXM3) + 2 H2O (WATER) = A (MNXM35) + 2 ADP (MNXM40333) + 3-hydroxycyclohexa-1,5-diene-1-carbonyl-CoA (MNXM6811) + 2 phosphate (MNXM9)
Not balanced or not checked.
EC numbers: 1.3.99.n1 (3-hydroxybenzoyl-CoA reductase)

The same reaction in each source database:
- Rhea 25420: 3-hydroxybenzoyl-CoA + AH2 + 2 ATP + 2 H2O = 3-hydroxycyclohexa-1,5-diene-1-carbonyl-CoA + A + 2 ADP + 2 phosphate + 2 H(+)
